Reaction: 2'-(5-triphosphoribosyl)-3'-dephospho-CoA:apo-malonate-decarboxylase 2'-(5-phosphoribosyl)-3'-dephospho-CoA-transferase
KEGG reaction R10706

## Equation
2'-(5-Triphosphoribosyl)-3'-dephospho-CoA + Apo-[acyl-carrier protein] <=> Acyl-carrier protein + Diphosphate

## Compounds
- Diphosphate (C00013, H4P2O7)
- Acyl-carrier protein (C00229, HSR)
- Apo-[acyl-carrier protein] (C03688)
- 2'-(5-Triphosphoribosyl)-3'-dephospho-CoA (C19771, C26H46N7O26P5S)

## Enzymes
- citrate lyase holo-[acyl-carrier protein] synthase (EC 2.7.7.61)
- malonate decarboxylase holo-[acyl-carrier protein] synthase (EC 2.7.7.66)

## Orthologs
- holo-ACP synthase (citX, K05964): E. coli citX
- holo-ACP synthase / triphosphoribosyl-dephospho-CoA synthase (citXG, K13927)
- phosphoribosyl-dephospho-CoA transferase (mdcG, K13934)

## Cross-references
- RHEA: 16336 42647
